thio-molybdenum cofactor biosynthesis

Organism: Arabidopsis thaliana
Source: AraCyc 15.0

Identifier: PWY-5963
Synonyms: molybdenum cofactor (sulfide) biosynthesis
Pathway class: Cofactor, Prosthetic Group, Electron Carrier, and Vitamin Biosynthesis
Linked pathways: MoO2-molybdopterin cofactor -> molybdenum cofactor biosynthesis
Evidence: experimental
References: PMID 11553608

Summary:
General Background

The transition element molybdenum (Mo) has been long known as an essential micronutrient across the kingdoms of plants, animals, fungi and bacteria. However, molybdate itself is catalytically inactive and, with the exception of bacterial nitrogenase, needs to be activated through complexation by a special cofactor. This molybdenum cofactor (moco) consists of a unique tricyclic pterin compound (molybdopterin) containing a Mo-binding and -coordinating dithiolene group. Moco finally binds to diverse apoproteins and confers activity to the resulting holoproteins ubiquitously involved in essential redox reactions in the global C-, N-, and S-cycles [PMID 11848841] [PMID 16307306].

Although molybdenum enzymes are found in all organism kingdoms only four enzymes have been reported in plants so far [PMID 12147719]. However, the importance of those enzymes is highlighted by the fact that unavailability of Mo, hence failure to complement the apoproteins with moco is lethal for the organism. Moco enzymes in plants are subdivided into two classes, assimilatory nitrate reductase (NADH) [PMID 3393528] and sulfite oxidase [PMID 11598126] originating from the dioxo-form of moco and xanthine dehydrogenase [PMID 14726515] and aldehyde oxidase / indole-3-acetaldehyde oxidase / abscisic aldehyde oxidase [PMID 11050171] that require the addition of a terminal inorganic sulfur to the Mo center (sulfo-form of moco) for enzymatic activity.

The chemical nature and biosynthesis of moco has been investigated in detail in bacteria, e.g. [PMID 7836363, 8514783, 8514782, 1587808, 14761975]. The group of R.R. Mendel (TU Braunschweig) has considerably contributed to the corresponding research in plants which results have been summarized in several excellent reviews [PMID 16669776, 16784786, 12147719, 16234918, 9421926].

About This Pathway

Plant enzymes such as aldehyde oxidase (AO) and xanthine dehydrogenase (XDH) depend on the sulfo-form of molybdenum cofactor (moco). The so called maturation of moco involves the addition of sulfur to the Mo center catalyzed by the moco sulfurase (ABA3) [PMID 11553608, 15561708]. This enzyme again is a two-domain protein that generates an enzyme-bound persulfide intermediate (ABA3-NifS domain) whereas the C-terminal domain is probably involved in recognizing target enzymes and posttranslational activation of ABA3 [PMID 11553608]. However, whether the sulfuration of moco is carried out before or after the insertion into the apoenzyme remains to be investigated.

Steps:
1. MoO2-molybdopterin cofactor + L-cysteine + a reduced electron acceptor => thio-molybdenum cofactor + L-alanine + H2O + an oxidized electron acceptor (EC 2.8.1.9; RXN-8351)
   enzyme: molybdenum cofactor sulfurtransferase, encoded by AT5G51920.1, AT2G23520.1, AT4G22980.1, AT5G44720.1, AT5G66950.1, AT1G30910.1, AT1G16540.3, AT4G37100.1; evidence: computational
   enzyme: molybdenum cofactor sulfurase, encoded by ABA3 (AT1G16540.1); Km L-cysteine 50 µM; evidence: experimental, PMID 11549764, 11553608, 15561708

Genes (8): AT5G51920, AT2G23520, ABA3, AT4G22980, AT5G44720, AT5G66950, AT1G30910, AT4G37100
